Resistance-Nodulation-Cell Division (RND) triclosan efflux transporter, TriC probable RND efflux transporter; Resistance-Nodulation-Cell Division (RND) triclosan efflux transporter, TriC efflux transporter) (triC, PA0158); also called triC

Organism: Pseudomonas aeruginosa PAO1
Location: Cytoplasmic Membrane
General function: transport
Specific function: transporter activity